plus-end-directed kinesin ATPase
EC 5.6.1.3
Class: Isomerases > Isomerases altering macromolecular conformation > Enzymes altering polypeptide conformation or assembly
Systematic name: kinesin ATP phosphohydrolase (plus-end-directed)
Also called: kinesin

Reaction
ATP + H2O + a kinesin associated with a microtubule at position n = ADP + phosphate + a kinesin associated with a microtubule at position n+1 (toward the plus end)

Substrates
ATP; H2O; kinesin associated with a microtubule at position n

Products
ADP; phosphate; kinesin associated with a microtubule at position n+1 (toward the plus end)

Comment
Kinesins are a family of motor proteins that move unidirectionally along microtubules as they hydrolyse ATP. The enzymes described here move towards the plus end of the microtubule, in contrast to EC 5.6.1.2, dynein ATPase and EC 5.6.1.4, minus-end-directed kinesin ATPase. They are involved in organelle movement in mitosis and meiosis, and also power vesicular trafficking toward the synapse in neurons. The motor domain, which contains the ATP- and microtubule-binding activities, is located at the N-terminus while the C-terminus links to the cargo being transported.

Orthologs
kinesin family member 5 (plus-end-directed kinesin ATPase) (KIF5, K10396): human KIF5A, KIF5B, KIF5C; budding yeast SMY1

History
EC 5.6.1.3 created 2000 as 3.6.4.4, transferred 2018 to EC 5.6.1.3

References
Vale RD et al. Identification of a novel force-generating protein, kinesin, involved in microtubule-based motility. Cell 42:39-50 (1985) PMID:3926325
Kull FJ et al. Crystal structure of the kinesin motor domain reveals a structural similarity to  myosin. Nature 380:550-5 (1996) PMID:8606779
Howard J. Molecular motors: structural adaptations to cellular functions. Nature 389:561-7 (1997) PMID:9335494
Nakagawa T et al. Identification and classification of 16 new kinesin superfamily (KIF) proteins in mouse genome. Proc Natl Acad Sci U S A 94:9654-9 (1997) PMID:9275178
Sindelar CV and Downing KH. The beginning of kinesin's force-generating cycle visualized at 9-A resolution. J Cell Biol 177:377-85 (2007) PMID:17470637
Wang W et al. Kinesin, 30 years later: Recent insights from structural studies. Protein Sci 24:1047-56 (2015) PMID:25975756
